Possible Homo sapiens genes, matched automatically to the figure's text: BAX, SMAD2, SMAD3, SMAD4, CDK6, CDK2, STAT3, MTOR, PLK1, EGFR

Caption: The main components of EH Antitumor’s effects mechanism. A. Quercetin up-regulates Bax, Caspase-3, P21, P53 and down-regulates Akt, PLK-1, Cyclin-B1, Cyclin-A, CDC-2, CDK-2 and Bcl-2 to regulate apoptosis. regulates p53, NF-κB, MAPK, JAK/STAT, PI3K/AKT and Wnt/β- catenin, inhibits ncRNA activity, and regulates miRNA expression. B. Ellagic acid reduces the expression of Smad2, Smad3, and Smad4, inhibits the TGF-β signaling pathway in vitro and in vivo. inhibits cell-cycle protein-dependent kinase 6 (CDK6)-induced apoptosis. and activates the AMPK signaling pathway. C. Arbutin induces apoptosis by activating p53 and Caspase 3 induced apoptosis. reduced inflammatory IL-1β and TNF-α and PI3K / mTOR signaling molecules. D. β-Sitosterol inhibited NF-kB activity, EMT, and activated the AKT/GSK-3β signaling pathway. E. Gallic acid up-regulated Cleaved Caspase-3, Bax, P53, and Cyt-c and down-regulated Bcl-3, P-PI65K, P-Akt, P-IκBα, P-IKKα and P-NF-κB, p24 protein expression, inhibited tumor cell proliferation, metastasis and promoted apoptosis, inhibited PI3K/Akt/NF-κB signaling pathway and activated the MAPK signaling pathway. and regulated iron death. F. Kaempferol promoted autophagy and cell death, and inhibited glycolysis
Paper: Research progress on the anti-tumor effects of euphorbia humifusa. Xiaoxue Zhao, et al. Discov Oncol. 2024 Dec;15(NA). PMC11655944, F3
Pathway figure: Main components of EH Antitumor’s effects mechanism
